Pathway: N-acetylneuraminate degradation
Organism: Serratia proteamaculans (strain 568)

Class: Amino-sugar metabolism

Sub-pathway: D-fructose 6-phosphate from N-acetylneuraminate
Step 5 of 5: Glucosamine-6-phosphate deaminase, gene nagB (Spro_1227), UniProt A8GB41, EC 3.5.99.6
  alpha-D-glucosamine 6-phosphate + H2O = beta-D-fructose 6-phosphate + NH4(+) [RHEA:12172]
  Regulation: Allosterically activated by N-acetylglucosamine 6-phosphate (GlcNAc6P).
  Evidence for the pathway: by sequence model
